KCNK3: pathway-derived functional interactions
Reactome functional interaction network. Organism: Homo sapiens.

KCNK3 is functionally linked, without direction, to [same complex] KCNK9.